# MIA complex (AIFM1, CHCHD4), mitochondrial

Organism: Homo sapiens
Source: CORUM
Cell line: human cervical cancer cells, U2OS cells
Purification: coimmunoprecipitation; far western blotting; mass spectrometry studies of complexes
Reference: PMID 26004228

AIF interacts with CHCHD4/MIA40, a regulator of the mitochondrial intermembrane space (IMS) import machinery and regulates specific respiratory chain complexes by acting upstream of CHCHD4. AIF is indispensable for translation-coupled mitochondrial import of CHCHD4 (PMID:26004228). MIA40 exists in the IMS as a soluble protein in higher eukaryotes. The evolutionary advantage of the interaction between CHCHD4 and AIF is not understood, but the data published so far indicate that AIF is needed for the co-translational import of CHCHD4 in the IMS (PMID: 33921425). NADH is important for the stabilization of the AIF-CHCHD4 complex.

Subunits (2):
- AIFM1 (apoptosis inducing factor mitochondria associated 1): Apoptosis-inducing factor 1, mitochondrial
- CHCHD4 (coiled-coil-helix-coiled-coil-helix domain containing 4): Mitochondrial intermembrane space import and assembly protein 40

Synonyms: AIF-MIA40 Complex
Functions: mitochondrion; mitochondrial intermembrane space; protein folding; protein targeting to mitochondrion; mitochondrial transport; mitochondrial respiratory chain complex assembly; protein import into mitochondrial intermembrane space
Disease: In humans, mutations in AIF manifest as familial X-linked diseases that have either of two different phenotypes. First, AIF mutations can cause a severe pediatric mitochondriopathy linked to reduced expression and function of respiratory chain complexes. Second, the so-called Cowchock syndrome is caused by a mutation of AIF that increases its cytocidal potential.
